Reaction: H2O + 7,8-Dihydroneopterin <-> NH3 + 2,4-Dihydroxy-6-(D-erythro-1,2,3-trihydroxypropyl)-7,8-dihydropteridine (SABIO-RK)
MetaNetX Reaction: MNXR172126

Agrobacterium tumefaciens: pterin deaminase (EC 3.5.4.11), codAch2 (B9J8S0). Source: Assignment of pterin deaminase activity to an enzyme of unknown function guided by homology modeling and docking (PMID 23256477).
  H2O + 7,8-Dihydroneopterin => NH3 + 2,4-Dihydroxy-6-(D-erythro-1,2,3-trihydroxypropyl)-7,8-dihydropteridine; recombinant; pH 7.7; Km(7,8-Dihydroneopterin) 0.0002 ± 0.0001 M, kcat/Km(7,8-Dihydroneopterin) 260 M^-1 s^-1, kcat 0.036 ± 0.008 s^-1